Amhr2: innate immunity interactions
Curated in InnateDB. Organism: Mus musculus.

Stat4 interacts with Amhr2 (transcriptional regulation; Amhr2 dna). chromatin immunoprecipitation array, CD4-positive helper T cell, PMID 19710469